AGE/RAGE signaling pathway in NetSlim- This map represents the NetSlim reactions of AGE/RAGE signaling pathway in different cell types
A multicellular signal transduction network of AGE/RAGE signaling. Sowmya Soman, et al. J Cell Commun Signal. 2013 Mar;7(1):19-23. PMC3590362, F1

Schematic representation of AGE/RAGE signaling pathway in NetSlim- This map represents the NetSlim reactions of AGE/RAGE signaling pathway in different cell types. The different types of reactions are distinguished by colors described in the legend. The map with reactions linked to their corresponding PubMed identifiers is available at http://www.netpath.org/netslim/age_signaling_pathways.html

Automatic matches of the figure's words to Homo sapiens gene names (unchecked): INS, MMP14, MMP13, MMP9, DDOST, LGALS3, MSR1, MMP7, INSR, EGFR, MMP2, SRC, PRKCA, PRKCD, JAK2, PRKCB, TIRAP, RHOA, NOS3, MYD88, HRAS, IRAK4, STAT3, PRKCZ, CDC42, SOD1, CHUK, IKBKB, NOS2, CYCS, NFKBIA, MAPK14, EZR, MSN, CASP3, FOXO4, SMAD2, RELA, NFKB1, ATF2, JUN, SP1, CASP9, ALPL, REN, FOXO1, SMAD3
